bifendate
Homo sapiens, Comparative Toxicogenomics Database, MeSH C465548

Interactions in context:
- bifendate analog inhibits the reaction [TGFB1 protein results in increased expression of ACTA2 mRNA] (PMID 31932644)
- bifendate analog inhibits the reaction [TGFB1 protein results in increased expression of ACTA2 protein] (PMID 31932644)
- ITGAV protein inhibits the reaction [bifendate analog results in decreased expression of ACTA2 protein] (PMID 31932644)
- bifendate analog inhibits the reaction [TGFB1 protein results in increased expression of COL1A1 mRNA] (PMID 31932644)
- bifendate analog inhibits the reaction [TGFB1 protein results in increased expression of COL1A1 protein] (PMID 31932644)
- ITGAV protein inhibits the reaction [bifendate analog results in decreased expression of COL1A1 protein] (PMID 31932644)
- bifendate analog inhibits the reaction [SP1 protein binds to ITGAV promoter] (PMID 31932644)
- bifendate analog inhibits the reaction [TGFB1 protein results in increased expression of ITGAV mRNA] (PMID 31932644)
- bifendate analog inhibits the reaction [TGFB1 protein results in increased expression of ITGAV protein] (PMID 31932644)
- ITGAV protein inhibits the reaction [bifendate analog results in decreased expression of TGFB1 protein] (PMID 31932644)
- SP1 protein inhibits the reaction [bifendate analog results in decreased expression of ITGAV protein] (PMID 31932644)
- bifendate analog inhibits the reaction [TGFB1 protein results in increased expression of TGFB1 mRNA] (PMID 31932644, 31932644)

Effects on cell and tissue processes:
- ITGAV protein inhibits the reaction [bifendate analog results in increased negative regulation of SMAD protein signal transduction], in Hepatic Stellate Cells, Cell Line, Transformed (PMID 31932644)
- bifendate analog inhibits the reaction [TGFB1 protein results in increased positive regulation of SMAD protein signal transduction], in Hepatic Stellate Cells, Cell Line, Transformed (PMID 31932644)
